Ortholog: ragulator complex protein LAMTOR3
KEGG ortholog K04370
Symbol: LAMTOR3, MP1, MAP2K1IP1

[Pathways]
- MAPK signaling pathway (map04010)
- Lysosome (map04142)
- mTOR signaling pathway (map04150)

[Genes in model organisms]
- Homo sapiens (human): LAMTOR3
- Mus musculus (house mouse): Lamtor3
- Drosophila melanogaster (fruit fly): Lamtor3
- Caenorhabditis elegans (nematode): lmtr-3
- Rattus norvegicus (rat): Lamtor3
- Danio rerio (zebrafish): lamtor3

[Cross-references]
- GO: 0005085

[References]
- Schaeffer HJ et al. MP1: a MEK binding partner that enhances enzymatic activation of the MAP kinase cascade. Science 281:1668-71 (1998) PMID:9733512
